CBR1 (Homo sapiens): relations recorded in Recon X
These relations were computed from reaction records, so a cited paper may support only one of the underlying steps.

CBR1 catalyses a step that follows the step catalysed by ALDH3A1 [PMID 8847485, 9799565, 9862787, 11368003]; ALDH9A1 [PMID 8847485, 9799565, 9862787, 11368003]; ALOX12 [PMID 1326548, 7929234, 9799565, 9862787, 11368003]; CBR3 [PMID 1326548, 7929234, 8244977, 9799565, 9862787, 11368003]; LTA4H [PMID 1326548, 7918238, 7929234, 9799565, 9862787, 11368003]; SLC22A1 [PMID 8740524, 9187257, 9740676, 12827517, 12883891]; SLC22A2 [PMID 8740524, 9187257, 9740676, 12827517, 12883891]; SLCO1A2 [PMID 8740524, 8787677, 9334206, 9740676, 12507753]; SLCO2A1 [PMID 8740524, 8787677, 9334206, 9740676, 12507753]; SLCO3A1 [PMID 8740524, 8787677, 9334206, 9740676, 12507753]; SLCO4A1 [PMID 8740524, 8787677, 9334206, 9740676, 12507753].
CBR1 catalyses a step that precedes the step catalysed by ABCC4 [PMID 8740524, 9740676, 11447229, 12637526, 12835412]; ALDH3A1 [PMID 8847485, 9799565, 9862787, 11368003]; ALDH9A1 [PMID 8847485, 9799565, 9862787, 11368003]; ALOX12 [PMID 1326548, 7929234]; CBR3 [PMID 1326548, 7929234, 8244977, 9799565, 9862787, 11368003]; SLC22A1 [PMID 8740524, 9187257, 9740676, 12827517, 12883891]; SLC22A2 [PMID 8740524, 9187257, 9740676, 12827517, 12883891]; SLCO2A1 [PMID 8740524, 8787677, 9334206, 9740676, 12507753].
CBR1 controls consumption of (6E,8Z,11Z,14Z,17Z)-5-oxoicosapentaenoic acid [PMID 8847485]; 10,11-dihydro-12-oxo-LTB4 [PMID 8244977, 9862787]; 11,12-dihydro-(12R)-hydroxyleukotriene C4 [PMID 8244977]; 11,12-dihydro-12-oxoleukotriene C4 [PMID 8244977]; 12-Oxo-20-carboxy-leukotriene B4 [PMID 8244977, 9862787]; 12-dehydro-leukotriene B4(1-) [PMID 8244977, 9799565, 9862787, 11368003]; 12-oxo-10,11-dihydro-20-COOH-LTB4 [PMID 8244977, 9862787]; 15-dehydro-prostaglandin E1(1-) [PMID 8740524, 9740676]; 20-COOH-10,11-dihydro-LTB4 [PMID 8847485, 9862787]; 5(S)-HETE [PMID 1326548, 7929234]; 5-HEPE [PMID 8847485]; 5-Oxo-6-trans-leukotriene B4 [PMID 9694844]; leukotriene B4(1-) [PMID 1326548, 7929234, 9799565, 9862787, 11368003]; prostaglandin E2(1-) [PMID 8740524, 9740676].
CBR1 controls production of (6E,8Z,11Z,14Z,17Z)-5-oxoicosapentaenoic acid [PMID 8847485]; 10,11-dihydro-12-oxo-LTB4 [PMID 8244977, 9862787]; 11,12-dihydro-(12R)-hydroxyleukotriene C4 [PMID 8244977]; 11,12-dihydro-12-oxoleukotriene C4 [PMID 8244977]; 12-Oxo-20-carboxy-leukotriene B4 [PMID 8244977, 9862787]; 12-dehydro-leukotriene B4(1-) [PMID 8244977, 9799565, 9862787, 11368003]; 12-oxo-10,11-dihydro-20-COOH-LTB4 [PMID 8244977, 9862787]; 20-COOH-10,11-dihydro-LTB4 [PMID 8847485, 9862787]; 5(S)-HETE [PMID 1326548, 7929234]; 5-HEPE [PMID 8847485]; 5-Oxo-6-trans-leukotriene B4 [PMID 9694844]; leukotriene B4(1-) [PMID 1326548, 7929234, 9799565, 9862787, 11368003]; prostaglandin E1(1-) [PMID 8740524, 9740676]; prostaglandin F2alpha(1-) [PMID 8740524, 9740676].